Text mining of the figure suggests these Homo sapiens genes: EGF, PDK1, GRB2, MTOR

Caption: Signalling pathways leading to the phosphorylation and inhibition of glycogen synthase kinase 3 (GSK3). The following scheme is a simplification of the events and only the salient features of the pathways are outlined. Receptor protein tyrosine kinase (RPTK) agonists (for example, insulin) stimulate the activity of phosphoinositide 3′ kinase (PI3K), which phosphorylates the membrane phospholipid phosphatidylinositol 4,5-bisphosphate (PtdIns(4,5)P2), to produce phosphatidylinositol 3,4,5-trisphosphate (PtdInsP3). PtdInsP3 remains in the plane of the membrane, activating 3-phosphoinositide-dependent kinase 1 (PDK1) and also causing translocation of protein kinase B/Akt (PKB/Akt) to the membrane where it is phosphorylated on Thr308 and partially activated by PDK1. Phosphorylation of PKB/Akt(Ser473) by the mammalian target-of-rapamycin complex 2 (not shown) fully activates the kinase. PKB/Akt subsequently phosphorylates the two GSK3 isoforms on a Ser-residue in each of their N-terminal domains to inhibit their activities (see ). Gq-protein-coupled receptor (GqPCR) agonists (for example, endothelin-1 (ET-1)) stimulate phospholipase Cβ which hydrolyses PtdIns(4,5)P2 to produce diacylglycerol and inositol 1,4,5-trisphosphate. The former is the physiological activator of the diacylglycerol-regulated protein kinase C isoforms (which can also be activated by the tumour-promoting phorbol esters), whereas the latter is important in the regulation of intracellular Ca2+ movements. Protein kinase C activates the extracellular signal-regulated kinases 1/2 (ERK1/2) cascade, which involves the small guanine nucleotide-binding protein Ras. Conversion of Ras.GDP to its biologically active form, Ras.GTP, leads to the hierarchical activation of three levels of protein kinases. Raf phosphorylates and activates mitogen-activated protein kinase kinases 1/2 (MKK1/2), which then phosphorylate and activate ERK1/2. The signalling pathway then diverges. One consequence of activation of ERK1/2 is their phosphorylation and activation of the p90-ribosomal subunit S6 kinases (RSKs), which phosphorylate and inhibit GSK3. Some RPTK agonists (for example, epidermal growth factor, EGF), in addition to activating PKB/Akt (), activate the ERK1/2 cascade by stimulating GTP/GDP exchange on Ras via the Grb2/Sos guanine nucleotide exchange factor system, and thus activate Ras. In addition, PKB/Akt also activates the mammalian target-of-rapamycin complex 1 (mTOR). This leads to phosphorylation and activation of p70/p85-ribosomal subunit S6 kinases (S6Ks), thence to phosphorylation and inhibition of GSK3. Agents that raise cyclic AMP concentrations and activate cyclic AMP-dependent protein kinase A (PKA) may bring about phosphorylation and inhibition of GSK3, though the physiological significance of this mode of regulation is somewhat obscure.
Paper: Glycogen synthase kinase 3 (GSK3) in the heart: a point of integration in hypertrophic signalling and a therapeutic target? A critical analysis. P H Sugden, et al. Br J Pharmacol. 2008 Mar;153(Suppl 1):S137-S153. PMC2268064, F2
Pathway figure: Signalling pathways leading to the phosphorylation and inhibition of glycogen synthase kinase 3 (GSK3)
